MNXR196740: reaction in the MetaNetX namespace

Reaction: 3,5,7-Trioxododecanoyl-CoA = CO2 + olivetol + CoA
Mass and charge balanced.
Compounds:
- 3,5,7-Trioxododecanoyl-CoA (MNXM1372581; seedM:cpd31093), C33H48N7O20P3S, charge -4, SMILES CCCCCC(=O)CC(O)=CC(=O)CC(=O)SCCNC(=O)CCNC(=O)[C@H](O)C(C)(C)COP(=O)([O-])OP(=O)([O-])OC[C@H]1O[C@@H](N2C=NC3=C(N)N=CN=C32)[C@H](O)[C@@H]1OP(=O)([O-])[O-]
- CO2 (MNXM13; chebi:16526), CO2, charge 0, SMILES O=C=O
- olivetol (MNXM20082; chebi:66960), C11H16O2, charge 0, SMILES CCCCCC1=CC(O)=CC(O)=C1
- CoA (MNXM727276; chebi:57287), C21H32N7O16P3S, charge -4, SMILES CC(C)(COP(=O)([O-])OP(=O)([O-])OC[C@H]1O[C@@H](N2C=NC3=C2N=CN=C3N)[C@H](O)[C@@H]1OP(=O)([O-])[O-])[C@@H](O)C(=O)NCCC(=O)NCCS

The same reaction in each source database:
- ModelSEED rxn48204: 3,5,7-Trioxododecanoyl-CoA = CoA + CO2 + 5-n-amylresorcinol
